# Glemanserin (USAN/INN)
KEGG drug D04320

[Properties]
* Formula: C20H25NO
* Exact mass: 295.1936
* Mol weight: 295.4186

[Efficacy]
* Antianxiety, Serotonin receptor antagonist

[Targets]
* HTR2

[Pathways of the targets]
* Neuroactive ligand-receptor interaction (hsa04080)
* Serotonergic synapse (hsa04726)

[Classification]
* Target-based classification of drugs > G Protein-coupled receptors > Rhodopsin family > Serotonin > HTR2

[Cross-references]
* CAS: 107703-78-6
* PubChem: 47206247
* LigandBox: D04320
* NIKKAJI: J352.988F
